Organism: Homo sapiens
EC: 2.1.1.319
Specific function: Arginine methyltransferase that methylates the guanidino nitrogens of arginyl residues in proteins such as STAT3, FBL, histone H4. Acts as a coactivator (with NCOA2) of the androgen receptor (AR)-mediated transactivation. Acts as a coactivator (with estrogen) of estrogen receptor (ER)-mediated transactivation. Enhances PGR, PPARG, RARA-mediated transactivation. May inhibit NF-kappa-B transcription and promote apoptosis. Represses E2F1 transcriptional activity (in a RB1-dependent manner). May be involved in growth regulation.

Reactions
S-Adenosylmethionine + arginine-[histone] = S-Adenosylhomocysteine + N(omega)-methyl-arginine-[histone] (experimental data)

Associated metabolites
S-Adenosylmethionine; S-Adenosylhomocysteine

Gene Ontology
Biological process: developmental cell growth; induction of apoptosis; negative regulation of G1/S transition of mitotic cell cycle; negative regulation of NF-kappaB transcription factor activity; negative regulation of transcription, DNA-dependent; positive regulation of transcription, DNA-dependent; regulation of androgen receptor signaling pathway
Cellular component: nucleus; cytosol
Molecular function: transcription coactivator activity; signal transducer activity; histone-arginine N-methyltransferase activity; estrogen receptor binding

Protein: Protein arginine N-methyltransferase 2 (gene PRMT2, UniProt P55345, HMDBP11615, locus 21q22.3); also called Histone-arginine N-methyltransferase PRMT2